Ortholog: male germ cell-associated kinase
KEGG ortholog K08829
Symbol: MAK
EC: 2.7.11.22

## Diseases
- Retinitis pigmentosa (H00527)

## Functional classification
- KEGG Orthology (KO) > Brite Hierarchies > Protein families: metabolism > Protein kinases
- KEGG Orthology (KO) > Brite Hierarchies > Protein families: signaling and cellular processes > Cilium and associated proteins
- Enzymes > 2. Transferases > 2.7  Transferring phosphorus-containing groups > 2.7.11  Protein-serine/threonine kinases > 2.7.11.22  cyclin-dependent kinase
- Protein kinases > Serine/threonine kinases: CMGC group > RCK family [OT]
- Cilium and associated proteins > Primary cilia and associated proteins > Other primary cilia associated proteins

## Genes in model organisms
- Homo sapiens (human): MAK
- Mus musculus (house mouse): Mak
- Drosophila melanogaster (fruit fly): CG42366
- Caenorhabditis elegans (nematode): dyf-5
- Arabidopsis thaliana (thale cress): MHK, AT4G19110, AT5G45430
- Rattus norvegicus (rat): Mak
- Danio rerio (zebrafish): mak
- Oryza sativa japonica (Japanese rice): CDKF-4, CDKF-3, 4339927

## References
- Xia L et al. Identification of human male germ cell-associated kinase, a kinase transcriptionally activated by androgen in prostate cancer cells. J Biol Chem 277:35422-33 (2002) doi:10.1074/jbc.M203940200
